MNXR97119: DAGK hs 18 0 18 0

Reaction: Dag hs 18 0 18 0 + ATP = Pa hs 18 0 18 0 + ADP
Not balanced or not checked.
Compounds:
- Dag hs 18 0 18 0 (MNXM146135; biggM:dag_hs_18_0_18_0)
- ATP (MNXM3; chebi:30616), C10H12N5O13P3, charge -4, SMILES NC1=NC=NC2=C1N=CN2[C@@H]1O[C@H](COP(=O)([O-])OP(=O)([O-])OP(=O)([O-])[O-])[C@@H](O)[C@H]1O
- Pa hs 18 0 18 0 (MNXM147252; biggM:pa_hs_18_0_18_0)
- ADP (MNXM40333; chebi:456216), C10H12N5O10P2, charge -3, SMILES NC1=NC=NC2=C1N=CN2[C@@H]1O[C@H](COP(=O)([O-])OP(=O)([O-])[O-])[C@@H](O)[C@H]1O

The same reaction in each source database:
- BiGG DAGK_hs_18_0_18_0 (DAGK hs 18 0 18 0): ATP C10H12N5O13P3 + Dag hs 18 0 18 0[c] = ADP C10H12N5O10P2 + H+ + Pa hs 18 0 18 0[c]
